Pathway: glycogen biosynthesis
Organism: Vibrio vulnificus (strain YJ016)

Class: Glycan biosynthesis

Member: Glycogen synthase, gene glgA (VV2312), UniProt Q7MJ50, EC 2.4.1.21
  [(1->4)-alpha-D-glucosyl](n) + ADP-alpha-D-glucose = [(1->4)-alpha-D-glucosyl](n+1) + ADP + H(+) [RHEA:18189]
  Evidence for the pathway: by sequence model
Member: 1,4-alpha-glucan branching enzyme GlgB, gene glgB (VVA0079), UniProt Q7MG90, EC 2.4.1.18
  Transfers a segment of a (1->4)-alpha-D-glucan chain to a primary hydroxy group in a similar glucan chain.
  Evidence for the pathway: by sequence model
Member: Glucose-1-phosphate adenylyltransferase 1, gene glgC1 (VV2313), UniProt Q7MJ49, EC 2.7.7.27
  alpha-D-glucose 1-phosphate + ATP + H(+) = ADP-alpha-D-glucose + diphosphate [RHEA:12120]
  Function: Involved in the biosynthesis of ADP-glucose, a building block required for the elongation reactions to produce glycogen. Catalyzes the reaction between ATP and alpha-D-glucose 1-phosphate (G1P) to produce pyrophosphate and ADP-Glc.
  Evidence for the pathway: by sequence model
Member: Glucose-1-phosphate adenylyltransferase 2, gene glgC2 (VVA0721), UniProt Q7MEE9, EC 2.7.7.27
  alpha-D-glucose 1-phosphate + ATP + H(+) = ADP-alpha-D-glucose + diphosphate [RHEA:12120]
  Function: Involved in the biosynthesis of ADP-glucose, a building block required for the elongation reactions to produce glycogen. Catalyzes the reaction between ATP and alpha-D-glucose 1-phosphate (G1P) to produce pyrophosphate and ADP-Glc.
  Evidence for the pathway: by sequence model
